Category: class a rhodopsin peptide bombesin
Organism: Homo sapiens
Source: GPCRdb, functional category of intercellular communication
Parent category: receptor

Members (3):
1. BRS3, GRPR, NMBR